# ARG2
Organism: Homo sapiens
Identifier: P78540
Protein name: Arginase-2, mitochondrial

Regulation collected from pathway and interaction resources:
AR (Androgen receptor) induces transcription of ARG2 [SIGNOR, TRRUST, DoRothEA confidence D; PMID 20711410]
hsa-let-7a targets the mRNA of ARG2 [miRTarBase; PMID 26989813]

Intercellular roles and location: intracellular, receptor